Reactions and enzymes of one metabolic pathway
1. ATP + propanoyl-CoA + HCO3- + H+ = ADP + phosphate + (S)-methylmalonyl-CoA
   enzyme: acetyl-CoA carboxylase (EC 6.4.1.2) [Homo sapiens ACACA, ACACB; Mus musculus Acaca, Acacb; Saccharomyces cerevisiae S288C ACC1, HFA1; Arabidopsis thaliana ACC1, ACC2]; propionyl-CoA carboxylase (EC 6.4.1.3) [Homo sapiens PCCA, PCCB; Mus musculus Pcca, Pccb; Bacillus subtilis subsp. subtilis str. 168 yqjD]
   note: possibly two-step reaction (similar to R00742 or R04385+R04386); natural substrates
   ids: KEGG R01859; MetaCyc PROPIONYL-COA-CARBOXY-RXN; SABIO-RK 1929; BRENDA BR155
2. (R)-methylmalonyl-CoA = (S)-methylmalonyl-CoA
   enzyme: methylmalonyl-CoA epimerase (EC 5.1.99.1) [Homo sapiens MCEE; Mus musculus Mcee]
   note: natural substrates
   ids: KEGG R02765; MetaCyc METHYLMALONYL-COA-EPIM-RXN; SABIO-RK 2642; BRENDA BR204,BS970
3. (R)-methylmalonyl-CoA = succinyl-CoA
   enzyme: methylmalonyl-CoA mutase (EC 5.4.99.2) [Homo sapiens MMUT; Mus musculus Mmut; Escherichia coli K-12 scpA]; ethylmalonyl-CoA mutase (EC 5.4.99.63); 2-hydroxyisobutanoyl-CoA mutase (EC 5.4.99.64)
   note: natural substrates
   ids: KEGG R00833; MetaCyc METHYLMALONYL-COA-MUT-RXN; SABIO-RK 10453,1174; BRENDA BR249,BS380077,BS390473
Gene names in square brackets are Swiss-Prot proteins with that EC number.

Pathway: propanoyl CoA degradation I (MetaCyc pathway; reactions matched in BKMS-react)